Thyroglobulin triiodothyronine (cpd16533) in ModelSEED biochemistry

formula C16H11I3N2O4R2, charge 0, mass 177.0; SMILES *NC(=O)[C@H](Cc1cc(I)c(Oc2ccc(O)c(I)c2)c(I)c1)NC(*)=O

Synonyms: Thyroglobulin L-3,5,3'-triiodothyronine; [Thyroglobulin]-3,5,3'-triiodo-L-thyronine

KEGG C16730

Formed in:
- H2O2 + Thyroglobulin 3,5-diiodotyrosine + Thyroglobulin 3-Iodotyrosine <=> 2 H2O + Thyroglobulin triiodothyronine + Thyroglobulin aminoacrylate (rxn12165, EC 1.11.1.8)
Consumed in:
- Thyroglobulin triiodothyronine <=> T3 (rxn12167)